Brain-gut-muscle axis in human health and energy homeostasis
Role of brain-gut-muscle axis in human health and energy homeostasis. Yunju Yin, et al. Front Nutr. 2022;9:947033. PMC9582522, F2

Secondary bile acids affect central nervous system activity. BAs stimulate the release of GLP-1 and FGF19 by activating FXR in the gut. Intestinal GLP-1 activates the brain by activating vagal afferent fibers, influencing feeding behavior and blood sugar levels. FGF19 induces anorexia by binding to FGFR, inducing ERK1/2 signaling and inhibiting AGRP/NPY neuronal activity. UDCA activates GPBAR1 and increases cAMP levels, thereby mediating its anti-inflammatory effect on microglia. In addition, TUDCA induces the transcription of IRAK-M, an inhibitor of the NF-κB pathway, which inhibits the activity of IRAK-1 and IRAK-2 kinases induced by the activation of the LPS-TLR4 pathway. UDCA, ursodeoxycholic acid; TUDCA, tauroursodeoxycholic acid; FGF19, fibroblast growth factor 19; FGFR, fibroblast growth factor receptor; FXR, farnesoid X receptor; ARC, arcuate nucleus; ERK, extracellular signal regular-regulated kinase; AGRP/NPY, gonadotropin-releasing hormone-related peptide/neuropeptide Y; GPBAR1, G protein-coupled bile acid receptor 1; cAMP, cyclic adenosine monophosphate; IRAK, interleukin-1 receptor-associated kinase; NF-κB, nuclear factor kappa-B; LPS, lipopolysaccharide; TLR4, toll-like receptor 4.

Automatic matches of the figure's words to Homo sapiens gene names (unchecked): AGRP, NPY, FGF19, IRAK1, IRAK2
Automatic matches of the figure's words to Mus musculus gene names (unchecked): Agrp, Npy, Irak1, Irak2
